Regulon: LexA regulon
Organism: Blautia hansenii DSM 20583
Source: RegPrecise 3
Regulator type: Transcription factor
Regulation mode: repressor
Size: 4 genes in 3 operons
Method: comparative genomics reconstruction; positions are relative to the first gene's start codon
Biological process: SOS response
Effector: DNA damage
Regulator family: LexA
Regulator locus tag: BLAHAN_02545
Regulog: LexA - Clostridia-3

Regulated operons:
Operon lexA
  Sites: GCGAACATTTGTTTGT at -192 (score 5.2); AAGAACATACGTTTGT at -157 (score 5.1); TCGAACAAATATTCGA at -130 (score 4.8)
  lexA (BLAHAN_02545): SOS-response repressor and protease LexA (EC 3.4.21.88)
Operon recA-recX
  Site: ACGAACATAAGTTCGT at -49 (score 5.5)
  recA (BLAHAN_03024): Recombination protein A
  recX (BLAHAN_03023): regulatory protein RecX
Operon COG4277
  Site: CAGAACGTTTGTTCTT at 77 (score 4.8)
  COG4277 (BLAHAN_02424): Predicted DNA-binding protein with the Helix-hairpin-helix motif
